Reaction: nitrite + 2 Ferricytochrome c + H2O = H(+) + 2 Ferrocytochrome c + nitric acid
Mass and charge balanced.
Compounds:
- nitrite (MNXM107; chebi:16301), NO2, charge -1, SMILES O=N[O-]
- Ferricytochrome c (MNXM731952; keggC:C00125), C42H44FeN8O8S2*4, charge 1, SMILES [*]NC(=O)[C@H](CSC(C)C1=C(C)/C2=C/C3=C(C(C)SC[C@H](NC([*])=O)C(=O)N[*])C(C)=C4/C=C5\N=C(/C=C6C(/CCC(=O)O)=C(C)/C(=C/C1=N2)N/6[Fe+]N43)C(CCC(=O)O)=C5C)NC([*])=O
- H2O (WATER; mnx:WATER), H2O, charge 0, SMILES [H]O[H]
- H(+) (MNXM1; mnx:PROTON), H, charge 1, SMILES [H+]
- Ferrocytochrome c (MNXM731957; keggC:C00126), C42H44FeN8O8S2*4, charge 0, SMILES [*]NC(=O)[C@H](CSC(C)C1=C(C)/C2=C/C3=C(C(C)SC[C@H](NC([*])=O)C(=O)N[*])C(C)=C4/C=C5\N=C(/C=C6C(/CCC(=O)O)=C(C)/C(=C/C1=N2)N/6[Fe]N43)C(CCC(=O)O)=C5C)NC([*])=O
- nitric acid (MNXM732399; chebi:48107), HNO3, charge 0, SMILES [H]O[N+](=O)[O-]

The same reaction in each source database:
- KEGG: 2 Ferricytochrome c + Nitrite + H2O <=> Nitrate + 2 Ferrocytochrome c + 2 H+

Names: nitrite:(acceptor) oxidoreductase
EC numbers: 1.7.99.-
Source identifiers: KEGG R01106
MetaNetX MNXR151796
